Caption: Sulfur pathway in S. cerevisiae. The inset shows the correlation between NPs synthesis, sulfite reductase activity and the expression of sulfite reductase main genes, and MET5 and MET10.
Paper: Population Kinetics and Mechanistic Aspects of Saccharomyces cerevisiae Growth in Relation to Selenium Sulfide Nanoparticle Synthesis. Farnoush Asghari-Paskiabi, et al. Front Microbiol. 2020;11:1019. PMC7253647, F1
Pathway figure: Sulfur pathway in S
